GSK3B-HSP90AA1-PKM2 complex
Homo sapiens, CORUM

HSP90 led to PKM2 phosphorylation at Thr-328 induced by HSP90 was dependent on GSK-3beta(PMID:29262861)

Synonyms: HSP90-PKM2-GSK-3beta complex
Functions: regulation of protein phosphorylation
Purification: coimmunoprecipitation
Reference: PMID 29262861

Subunits (3):
- GSK3B (glycogen synthase kinase 3 beta): Glycogen synthase kinase-3 beta
- HSP90AA1 (heat shock protein 90 alpha family class A member 1): Heat shock protein HSP 90-alpha
- PKM (pyruvate kinase M1/2): Pyruvate kinase PKM
